Phenylisopropyladenosine
Rattus norvegicus, Comparative Toxicogenomics Database, MeSH D010660

Phenylisopropyladenosine results in increased expression of protein:
- Cat, Gsr (PMID 15792369)

Interactions in context:
- Caffeine promotes the reaction [Phenylisopropyladenosine binds to and results in increased activity of ADORA1 protein] (PMID 3003150)
- Phenylisopropyladenosine binds to and results in increased activity of ADORA1 protein (PMID 3003150, 9535120)
- Theophylline inhibits the reaction [Phenylisopropyladenosine results in increased expression of CAT protein] (PMID 15792369)
- Theophylline inhibits the reaction [Phenylisopropyladenosine results in increased expression of GSR protein] (PMID 15792369)

Effects on cell and tissue processes:
- Phenylisopropyladenosine inhibits the reaction [[methamidophos affects detection of oxidative stress] which results in increased abundance of Thiobarbituric Acid Reactive Substances], in Brain (PMID 19778260)
- INS1 protein inhibits the reaction [Phenylisopropyladenosine results in increased lipid catabolic process], in Adipose Tissue, Brown (PMID 3277624)
- Phenylisopropyladenosine inhibits the reaction [ADA results in increased lipid catabolic process], in Adipocytes (PMID 7910434)
- Phenylisopropyladenosine inhibits the reaction [Norepinephrine results in increased lipid catabolic process], in Adipose Tissue, Brown (PMID 3277624)
- Phenylisopropyladenosine results in decreased lipid catabolic process, in Adipocytes (PMID 2822560)
- Phenylisopropyladenosine results in increased lipid catabolic process, in Adipose Tissue, Brown (PMID 3277624)
- Phenylisopropyladenosine inhibits the reaction [methamidophos results in increased lipid droplet formation], in Diaphragm (PMID 19778260)
- Phenylisopropyladenosine inhibits the reaction [methamidophos results in increased necrotic cell death], in Diaphragm (PMID 19778260)
- Phenylisopropyladenosine results in increased negative regulation of synaptic transmission, GABAergic, in Nucleus Accumbens, Neurons (PMID 1678016)
- Phenylisopropyladenosine results in increased negative regulation of synaptic transmission, glutamatergic, in Nucleus Accumbens, Neurons (PMID 1678016)
